Reaction: 5,5'-dehydrodivanillate,NADPH:oxygen oxidoreductase (demethylating)
KEGG reaction R09275

[Equation]
5,5'-Dehydrodivanillate + Oxygen + NADPH + H+ <=> 2,2',3-Trihydroxy-3'-methoxy-5,5'-dicarboxybiphenyl + NADP+ + H2O + Formaldehyde

[Compounds]
  H2O (C00001, H2O)
  NADPH (C00005, C21H30N7O17P3)
  NADP+ (C00006, C21H29N7O17P3)
  Oxygen (C00007, O2)
  Formaldehyde (C00067, CH2O)
  H+ (C00080, H)
  5,5'-Dehydrodivanillate (C18347, C16H14O8)
  2,2',3-Trihydroxy-3'-methoxy-5,5'-dicarboxybiphenyl (C18348, C15H12O8)

[Substrate-product pairs]
  NADPH / NADP+ (RC00001)
  5,5'-Dehydrodivanillate / 2,2',3-Trihydroxy-3'-methoxy-5,5'-dicarboxybiphenyl (RC00392)
  Formaldehyde / 5,5'-Dehydrodivanillate (RC01533)

[Pathways]
  Aminobenzoate degradation (map00627)
  Microbial metabolism in diverse environments (map01120)

[Orthologs]
  5,5'-dehydrodivanillate O-demethylase oxygenase subunit (ligXa, K15060)
  5,5'-dehydrodivanillate O-demethylase ferredoxin subunit (ligXc, K24244)
  5,5'-dehydrodivanillate O-demethylase ferredoxin reductase subunit (ligXd, K24245)

[Comment]
  5,5'-dehydrodivanillate O-demethylase, ligX
